Capsidiol (cpd06521) in ModelSEED biochemistry

formula C15H24O2, charge 0, mass 236.0; SMILES C=C(C)[C@@H]1CC=C2[C@H](O)C[C@@H](O)[C@@H](C)[C@@]2(C)C1; InChIKey BXXSHQYDJWZXPB-OKNSCYNVSA-N

Synonyms: (1R,3R,4S,4aR,6R)-4,4a-dimethyl-6-(prop-1-en-2-yl)-1,2,3,4,4a,5,6,7-octahydronaphthalene-1,3-diol; (1R,3R,4S,4aR,6R)-6-isopropenyl-4,4a-dimethyl-1,2,3,4,4a,5,6,7-octahydronaphthalene-1,3-diol; 1beta,3alpha,4betaH-eremophila-9,11-diene-1,3-diol

KEGG C09627; MetaCyc CPD-4661; ChEBI 28283

Formed in:
- 2 NADPH + 2 O2 + 2 H+ + 5-Epiaristolochene => 2 H2O + 2 NADP + Capsidiol (rxn16417, EC 1.14.13.-, 1.14.13.119)
- 2 O2 + 2 H+ + 5-Epiaristolochene + 2 NADH-P-OR-NOP <=> 2 H2O + Capsidiol + 2 NAD-P-OR-NOP (rxn17076, EC 1.14.13.119)
- NADPH + O2 + H+ + 1beta-hydroxy-5-epiaristolochene => H2O + NADP + Capsidiol (rxn24014)
- NADPH + O2 + H+ + 1-deoxy-capsidiol => H2O + NADP + Capsidiol (rxn24015)
- 2 NADH + 2 O2 + 2 H+ + 5-Epiaristolochene => 2 H2O + 2 NAD + Capsidiol (rxn35618, EC 1.14.13.119)
- O2 + Reduced flavin + 1beta-hydroxy-5-epiaristolochene <=> H2O + H+ + Capsidiol + Flavin (rxn40651)
- 2 O2 + 5-Epiaristolochene + 2 Reduced flavin <=> 2 H2O + 2 H+ + Capsidiol + 2 Flavin (rxn45495, EC 1.14.14.149)
- O2 + Reduced flavin + 1-deoxy-capsidiol <=> H2O + H+ + Capsidiol + Flavin (rxn47043)
- 2 O2 + 5-Epiaristolochene + 2 reduced [NADPH--hemoprotein reductase] <=> 2 H2O + 2 H+ + Capsidiol + 2 oxidized [NADPH--hemoprotein reductase] (rxn49817)